Pathway figure: Metabolic pathway of the gylcoylsis, the citrate cycle and the glyoxylate cycle
Paper: Proteome analysis of the Escherichia coli heat shock response under steady-state conditions. Svenja Lüders, et al. Proteome Sci. 2009;7:36-36. PMC2758844, F2
Candidate Homo sapiens genes, from OCR of the figure and alias matching: PTCRA

Caption: Metabolic pathway of the gylcoylsis, the citrate cycle and the glyoxylate cycle. The down or up-regulated enzymes are highlighted in gray.
